Kinase: Tbk1 (TANK-binding kinase 1)
Species: Mus musculus
Database: PhosphoSitePlus kinase-substrate dataset
Notation: residue and position, then seven residues on each side, with modifiable residues in lower case

Substrates (14):
- Akt1 (Akt serine/threonine kinase 1): S473 RPHFPQFsysAsGtA in Pkinase_C (in vitro, human kinase); T308 KDGAtMKtFCGtPEy in Pkinase (in vitro, human kinase)
- Cxcr4 (C-X-C motif chemokine receptor 4): S355 sTESEsssFHSs___ (in vivo, human kinase)
- Dnm1l (dynamin 1-like): S643 VPVARKLsAREQRDC (in vivo, human kinase)
- Irf3 (interferon regulatory factor 3): S388 KTVDLHIsNSQPISL (in vivo)
- Map3k14 (mitogen-activated protein kinase kinase kinase 14): S349 ALQGSVSsGQAHsLA (in vivo, human kinase); S354 VSsGQAHsLAsLAKT (in vivo, human kinase); T690 TCHQTLPtPPRENPP (in vivo, human kinase); S752 PATAKGPsFPDRRAT (in vivo, human kinase); S862 GVKVQIQsLNGEHLH (in vivo, human kinase); S357 GQAHsLAsLAKTWSS (in vivo, human kinase); S728 KAPALNLsKEESGTW (in vivo, human kinase); S821 SsRDTLssGVHSWNS (in vivo, human kinase); S89 AQAECENsQEFSPTF (in vivo, human kinase); S113 QQYSQSEsLDQIPNN (in vivo, human kinase); S820 QSsRDTLssGVHSWN (in vivo, human kinase); S48 KLEAVEKsPVFCGKW (in vivo, human kinase); S153 RRKKRSKsLAQAGVA (in vivo, human kinase)
- Mtor (mechanistic target of rapamycin kinase): S2159 RIQSIAPsLQVITSK (in vivo and in vitro, human kinase)
- Nrf1 (nuclear respiratory factor 1): S318 SNPDGTVsLIQVGTG (in vivo, human kinase); S384 EATQAVAsLAEAAVA (in vivo, human kinase)
- Optn (optineurin): S187 SGGSsEDsFVEIRMT (in vivo, human kinase)
- Rela (Rela proto-oncogene, NFKB subunit): S534 sGDEDFssIADMDFS (in vivo, human kinase)
- Rptor (regulatory associated protein of MTOR, complex 1): S1189 VAGLGDGsIRVYDRR in WD40 (in vivo, human kinase); S877 HMHQVGGsPPASsts (in vivo and in vitro, human kinase)
- Stat3 (signal transducer and activator of transcription 3): S754 SAGGQFEsLTFDMDL (in vivo and in vitro, human kinase); S727 NtIDLPMsPRTLDSL (in vivo)
- Sting1 (stimulator of interferon response cGAMP interactor 1): S365 QEPRLLIsGMDQPLP (in vivo, human kinase); S365 QEPRLLIsGMDQPLP (in vivo and in vitro)
- Traf3ip2 (TRAF3 interacting protein 2): S222 DLPGPLRsRELPPQF (in vivo and in vitro, human kinase); S209 ERPLPLTsSCYLQDL (in vivo and in vitro, human kinase); S147 ESDKSDPsLPNALAD (in vivo and in vitro, human kinase)
- Zc3h12a (zinc finger CCCH type containing 12A): S513 YPSREYWsEPYPLPP (in vivo, human kinase); S494 AMGAGHFsVPTDYVP (in vivo, human kinase)
